Selenocysteinyl-tRNA(Sec) biosynthesis in Hyphomonas neptunium (strain ATCC 15444)

Class: Aminoacyl-tRNA biosynthesis

Sub-pathway: L-seryl-tRNA(Sec) from L-serine and tRNA(Sec)
Step 1 of 1: Serine--tRNA ligase, gene serS (HNE_1930), UniProt Q0C0W2, EC 6.1.1.11
  tRNA(Ser) + L-serine + ATP = L-seryl-tRNA(Ser) + AMP + diphosphate + H(+) [RHEA:12292]
  tRNA(Sec) + L-serine + ATP = L-seryl-tRNA(Sec) + AMP + diphosphate + H(+) [RHEA:42580]
  Location: Cytoplasm
  Function: Catalyzes the attachment of serine to tRNA(Ser). Is also able to aminoacylate tRNA(Sec) with serine, to form the misacylated tRNA L-seryl-tRNA(Sec), which will be further converted into selenocysteinyl-tRNA(Sec).
  Evidence for the pathway: by sequence model

Sub-pathway: selenocysteinyl-tRNA(Sec) from L-seryl-tRNA(Sec) (bacterial route)
Step 1 of 1: L-seryl-tRNA(Sec) selenium transferase, gene selA (HNE_2489), UniProt Q0BZB0, EC 2.9.1.1
  L-seryl-tRNA(Sec) + selenophosphate + H(+) = L-selenocysteinyl-tRNA(Sec) + phosphate [RHEA:22728]
  Cofactors: pyridoxal 5'-phosphate
  Location: Cytoplasm
  Evidence for the pathway: by sequence model
